class a rhodopsin alicarboxylic acid hydroxycarboxylic acid
Organism: Homo sapiens
Source: GPCRdb, functional category of intercellular communication
Parent category: receptor

Members (3):
HCAR1, HCAR2, HCAR3